MNXR203920: reaction in the MetaNetX namespace

Reaction: PMF [side 1] + 3-hydroxyphenylacetate [side 1] = PMF [side 2] + 3-hydroxyphenylacetate [side 2]
Mass and charge balanced. Transport between compartments.
Compounds:
- PMF (MNXM01; mnx:PMF), H, charge 1, SMILES [H+]
- 3-hydroxyphenylacetate (MNXM1363626; chebi:58149), C8H7O3, charge -1, SMILES O=C([O-])CC1=CC(O)=CC=C1

The same reaction in each source database:
- VMH 33HPHACt2r: h [extracellular] + 3-Hydroxyphenylacetate [extracellular] => h [cytosol] + 3-Hydroxyphenylacetate [cytosol]
- VMH 33HPHACt2rpp: h [periplasm] + 3-Hydroxyphenylacetate [periplasm] => h [cytosol] + 3-Hydroxyphenylacetate [cytosol]
